Pathway: methylglyoxal degradation
Organism: Nitrosococcus oceani (strain ATCC 19707 / BCRC 17464 / JCM 30415 / NCIMB 11848 / C-107)

Class: Secondary metabolite metabolism

Sub-pathway: (R)-lactate from methylglyoxal
Step 2 of 2: Hydroxyacylglutathione hydrolase, gene gloB (Noc_1750), UniProt Q3JAC4, EC 3.1.2.6
  an S-(2-hydroxyacyl)glutathione + H2O = a 2-hydroxy carboxylate + glutathione + H(+) [RHEA:21864]
  Cofactors: Zn(2+)
  Evidence for the pathway: by sequence model
